NFE2L3
Organism: Homo sapiens
Identifier: Q9Y4A8
Protein name: Nuclear factor erythroid 2-related factor 3

Regulation collected from pathway and interaction resources:
1. AR (Androgen receptor) regulates transcription of NFE2L3 [HTRIdb; PMID 20610535]
2. FOXP3 (Forkhead box protein P3) regulates transcription of NFE2L3 [HTRIdb; PMID 20554955]
3. Binding partners, no direction known: MAFF [IntAct, Lit-BM-17; PMID 23661758, 26186194]; MAFG [HINT, IntAct; PMID 20102225, 33961781, 23661758]; MAFK [BioGRID, HINT, HPRD; PMID 10037736, 33961781]

Intercellular roles and location: intracellular